RHEA:43896: 3beta-hydroxy-5alpha-androstan-17-one + reduced [NADPH--hemoprotein reductase] + O2 = 3beta,7alpha-dihydroxy-5alpha-androstan-17-one + oxidized [NADPH--hemoprotein reductase] + H2O + H(+)

Left side:
- 3beta-hydroxy-5alpha-androstan-17-one [epiandrosterone]: CHEBI:541975; formula C19H30O2, charge 0; SMILES C[C@]12CC[C@H](O)C[C@@H]1CC[C@@H]1[C@@H]2CC[C@]2(C)C(=O)CC[C@@H]12
- reduced [NADPH--hemoprotein reductase]: GENERIC:11964; reactive part FMNH2 (CHEBI:57618)
- O2 [dioxygen]: CHEBI:15379; formula O2, charge 0; SMILES O=O
Right side:
- 3beta,7alpha-dihydroxy-5alpha-androstan-17-one [(3β,5α,7α)-3,7-dihydroxyandrostan-17-one]: CHEBI:85816; formula C19H30O3, charge 0; SMILES C[C@]12CC[C@H](O)C[C@@H]1C[C@@H](O)[C@@H]1[C@@H]2CC[C@]2(C)C(=O)CC[C@@H]12
- oxidized [NADPH--hemoprotein reductase]: GENERIC:11965; reactive part FMN (CHEBI:58210)
- H2O [water]: CHEBI:15377; formula H2O, charge 0; SMILES O
- H(+) [hydron]: CHEBI:15378; formula H, charge 1; SMILES [H+]
Reaction SMILES (left to right): [H][C@@]12CC[C@]3([H])[C@]([H])(CC[C@]4(C)C(=O)CC[C@@]34[H])[C@@]1(C)CC[C@H](O)C2.CC1=C(C)C=C2C(=C1)NC1=C(NC(=O)NC1=O)N2C[C@H](O)[C@H](O)[C@H](O)COP(=O)([O-])[O-].O=O>>[H][C@]12C[C@@H](O)CC[C@]1(C)[C@@]1([H])CC[C@]3(C)C(=O)CC[C@@]3([H])[C@]1([H])[C@H](O)C2.CC1=C(C)C=C2C(=C1)/N=C1/C(=O)[N-]C(=O)N=C1N2C[C@H](O)[C@H](O)[C@H](O)COP(=O)([O-])[O-].[H]O[H].[H+]
Status: approved, chemically balanced.
Cross-references: KEGG R04597

Enzymes curated in Swiss-Prot (2 proteins, 2 organisms):
- Homo sapiens (Human): CYP7B1, Cytochrome P450 7B1 (O75881; physiological direction left-to-right; experimental; PMID:24491228)
- Mus musculus (Mouse): Cyp7b1, Cytochrome P450 7B1 (Q60991; physiological direction left-to-right; by similarity)

Literature: PMID:18331353, PMID:24491228
